Periplasmic serine endoprotease DegP (degP, b0161, UniProt P0C0V0)

Organism: Escherichia coli K-12 MG1655
EC: 3.4.21.107
General function: response to temperature stimulus
Specific function: DegP acts as a chaperone at low temperatures but switches to a peptidase (heat shock protein) at higher temperatures. It degrades transiently denatured and unfolded proteins which accumulate in the periplasm following heat shock or other stress conditions. DegP is efficient with Val-Xaa and Ile-Xaa peptide bonds, suggesting a preference for beta-branched side chain amino acids. Only unfolded proteins devoid of disulfide bonds appear capable of being cleaved, thereby preventing non-specific proteolysis of folded proteins. Its proteolytic activity is essential for the survival of cells at elevated temperatures. It can degrade IciA, Ada, casein, globin and PapA. DegP shares specificity with DegQ. DegP is also involved in the biogenesis of partially folded outer-membrane proteins (OMP).

Pathways:
Cationic antimicrobial peptide (CAMP) resistance (eco01503)

Gene Ontology:
Function: identical protein binding; misfolded or incompletely synthesized protein catabolic process; outer membrane-bounded periplasmic space; plasma membrane; protein folding; proteolysis; response to oxidative stress; response to temperature stimulus; serine-type endopeptidase activity